# Ciprofloxacin (JP18/USP/INN)
KEGG drug D00186
Also called: Cipro (TN); Otiprio (TN)

Properties:
* Formula: C17H18FN3O3
* Exact mass: 331.1332
* Mol weight: 331.34

Efficacy:
* Antibacterial, Nucleic acid biosynthesis inhibitor

Diseases:
* Inhalational anthrax
* Plague

Targets:
* DNA gyrase

Interactions:
* CYP inhibition: CYP1A2

Class:
* Antibacterial
* DG01550  Quinolone
* DG01549  Fluoroquinolone
* Metabolizing enzyme inhibitor
* DG01634  CYP1A2 inhibitor

Classification:
* Anatomical Therapeutic Chemical (ATC) classification > J ANTIINFECTIVES FOR SYSTEMIC USE > J01 ANTIBACTERIALS FOR SYSTEMIC USE > J01M QUINOLONE ANTIBACTERIALS > J01MA Fluoroquinolones > J01MA02 Ciprofloxacin
* Anatomical Therapeutic Chemical (ATC) classification > S SENSORY ORGANS > S01 OPHTHALMOLOGICALS > S01A ANTIINFECTIVES > S01AE Fluoroquinolones > S01AE03 Ciprofloxacin
* Anatomical Therapeutic Chemical (ATC) classification > S SENSORY ORGANS > S02 OTOLOGICALS > S02A ANTIINFECTIVES > S02AA Antiinfectives > S02AA15 Ciprofloxacin
* Anatomical Therapeutic Chemical (ATC) classification > S SENSORY ORGANS > S03 OPHTHALMOLOGICAL AND OTOLOGICAL PREPARATIONS > S03A ANTIINFECTIVES > S03AA Antiinfectives > S03AA07 Ciprofloxacin
* USP drug classification > Antibacterials > Quinolones > Ciprofloxacin
* USP drug classification > Ophthalmic Agents > Ophthalmic Anti-Infectives > Antibacterials, Ophthalmic > Ciprofloxacin
* USP drug classification > Otic Agents > Otic Anti-Infectives > Ciprofloxacin
* Therapeutic category of drugs in Japan > 6  Agents against pathologic organisms and parasites > 62  Chemotherapeutics > 624  Synthetic antibacterials > 6241  Pyridonecarboxylic acids
* Drug groups > Antibacterial > DG01550  Quinolone > DG01549  Fluoroquinolone > DG00617  Ciprofloxacin
* Drug groups > Metabolizing enzyme inhibitor > DG01634  CYP1A2 inhibitor > DG00617  Ciprofloxacin
* Drug classes > Antibacterial > DG01549  Fluoroquinolone
* Antimicrobials > Antibacterials > Nucleic acid synthesis inhibitor > Fluoroquinolone
* Drugs listed in the Japanese Pharmacopoeia > Chemicals
* Drug metabolizing enzymes and transporters [br08309.html] > Drug metabolizing enzymes

Comment:
* Same as: C05349
* Therapeutic category: 6241
* ATC code: J01MA02 S01AE03 S02AA15 S03AA07
* Chemical structure group: DG00617
* Product (DG00617): D00186<JP/US> D02216<JP/US>

Cross-references:
* CAS: 85721-33-1
* PubChem: 7847254
* PDB-CCD: CPF[PDBj]
* LigandBox: D00186
* NIKKAJI: J21.732H
